A KEGG ortholog group

Functional classification
* KEGG Orthology (KO) > Brite Hierarchies > Protein families: genetic information processing > Chromosome and associated proteins
* Enzymes > 2. Transferases > 2.3  Acyltransferases > 2.3.1  Transferring groups other than aminoacyl groups > 2.3.1.258  N-terminal methionine Nalpha-acetyltransferase NatE
* Enzymes > 2. Transferases > 2.3  Acyltransferases > 2.3.1  Transferring groups other than aminoacyl groups > 2.3.1.309  [beta-tubulin]-L-lysine N-acetyltransferase
* Chromosome and associated proteins > Eukaryotic type > Sister chromatid cohesion proteins > Other sister chromatid cohesion factors

The ortholog described above: N-alpha-acetyltransferase 50
KEGG ortholog K20793
Symbol: NAA50, NAT5
EC: 2.3.1.258, 2.3.1.309

Genes in model organisms
* Homo sapiens (human): NAA50
* Mus musculus (house mouse): Naa50
* Drosophila melanogaster (fruit fly): san
* Caenorhabditis elegans (nematode): F40F4.7
* Saccharomyces cerevisiae (budding yeast): NAT5
* Arabidopsis thaliana (thale cress): AT5G11340
* Rattus norvegicus (rat): Naa50
* Danio rerio (zebrafish): naa50
* Schizosaccharomyces pombe (fission yeast): cwf24
* Oryza sativa japonica (Japanese rice): 4327733

Cross-references
* COG: COG0454 COG0456
* GO: 0004596 0052858

References
* Arnesen T et al. Cloning and characterization of hNAT5/hSAN: an evolutionarily conserved component of the NatA protein N-alpha-acetyltransferase complex. Gene 371:291-5 (2006) doi:10.1016/j.gene.2005.12.008
